Organism: Homo sapiens
Assembly: Heterodimer

Components:
1. CDK1 (Cyclin-dependent kinase 1, UniProt P06493), 1 copy
2. CCNB1 (G2/mitotic-specific cyclin-B1, UniProt P14635), 1 copy

EC: 2.7.11.23, 2.7.11.22
Rhea reactions: RHEA:17989, RHEA:46608
Reactome: R-HSA-170121, R-HSA-170056, R-HSA-170048, R-HSA-170160, R-HSA-170065, R-HSA-170073, R-HSA-157456, R-HSA-170047, R-HSA-170068, R-HSA-170081, R-HSA-170127, R-HSA-6803876, R-HSA-75032
ChEMBL targets: CHEMBL1907602
Evidence: physical interaction evidence used in manual assertion (ECO:0000353); intact:EBI-515191
References: PMID 17495531

Complex: Cyclin B1-CDK1 complex
Complex Portal accession: CPX-2007
Also called: Cyclin B1: CDC2 complex; Maturation promoting factor; MPF

Cyclin-dependent protein kinase complex. Required for G2 to M phase transition of the mitotic cell cycle. Complex formation enables substrate binding to the kinase, leads to a rearrangement of the catalytic site and exposes Thr-161 of CDK1 for phosphorylation and subsequent activation.

Gene Ontology: G2/M transition of mitotic cell cycle (GO:0000086); cyclin B1-CDK1 complex (GO:0097125); cyclin-dependent protein kinase activity (GO:0097472)